Reaction: H2O + Folate <-> NH3 + 2,4-Dihydroxy-6-((p-((1,3-dicarboxypropyl)carbamoyl)anilino)methyl)pteridine (SABIO-RK)
MetaNetX Reaction: MNXR172123

Agrobacterium tumefaciens: pterin deaminase (EC 3.5.4.11), codAch2 (B9J8S0). Source: Assignment of pterin deaminase activity to an enzyme of unknown function guided by homology modeling and docking (PMID 23256477).
  H2O + Folate => NH3 + 2,4-Dihydroxy-6-((p-((1,3-dicarboxypropyl)carbamoyl)anilino)methyl)pteridine; recombinant; pH 7.7; Km(Folate) 5e-05 ± 1e-05 M, kcat 6.4 ± 0.5 s^-1, kcat/Km(Folate) 1.3e+05 M^-1 s^-1